VSIG8
Organism: Homo sapiens
Protein name: V-set and immunoglobulin domain-containing protein 8

Ligands in cell-cell communication lists:
CEACAM20 (Cell adhesion molecule CEACAM20): listed by Cellinker (via LIANA), NicheNet v2
FCAR (Immunoglobulin alpha Fc receptor): listed by Cellinker (via LIANA), NicheNet v2
HHLA2 (HERV-H LTR-associating protein 2): listed by Cellinker (via LIANA), NicheNet v2
LVRN (Aminopeptidase Q): listed by Cellinker (via LIANA), NicheNet v2
NTM (Neurotrimin): listed by Cellinker (via LIANA), NicheNet v2
VSIR (V-type immunoglobulin domain-containing suppressor of T-cell activation): listed by Cellinker (via LIANA), NicheNet v2
BTN3A1 (Butyrophilin subfamily 3 member A1): listed by Cellinker (via LIANA)
CD79A (B-cell antigen receptor complex-associated protein alpha chain): listed by Cellinker (via LIANA)
FCRL1 (Fc receptor-like protein 1): listed by Cellinker (via LIANA)
KIR3DL1 (Killer cell immunoglobulin-like receptor 3DL1): listed by Cellinker (via LIANA)
TREM1 (Triggering receptor expressed on myeloid cells 1): listed by Cellinker (via LIANA)